Pathway figure: Hedgehog signalling is initiated at primary cilia
Paper: Phosphoinositide lipids in primary cilia biology. Sarah E. Conduit, et al. Biochem J. 2020 Sep 30;477(18):3541-3565. PMC7518857, F4
Automatic matches of the figure's words to Homo sapiens gene names (unchecked): GPR161, PTCH1, SMO, SAG

Caption: (A) In the absence of Hedgehog ligand, (i) its receptor PTCH localises to the primary cilium and represses the pathway by (ii) sequestering the GPCR-like protein SMO out of the cilium. (iii) The GLI transcription factors are sequestered in the cytoplasm. (iv) The GPCR GPR161 localises to cilia and supports the processing of GLI to the proteolytically processed transcriptional repressor. (v) GLI repressors translocate to the nucleus to inhibit target gene expression. (B) (i) Hedgehog ligand binding to PTCH1 results in PTCH1 movement out of the cilium and (ii) de-repression of SMO, which now accumulates in the ciliary membrane. SMO may also be directly activated by the small molecule ligand SAG. (iii) These events result in exit of GPR161 from the cilia and (iv) GLI accumulation at the cilia tip where it becomes activated. (v) Active GLI then translocates to the nucleus to promote Hedgehog target gene expression.
